Reaction: acetaldehyde:pyrroloquinoline-quinone oxidoreductase
KEGG reaction R01019

Equation
PQQ + Acetaldehyde + H2O <=> PQQH2 + Acetate

Compounds
H2O (C00001, H2O)
Acetate (C00033, C2H4O2)
Acetaldehyde (C00084, C2H4O)
PQQ (C00113, C14H6N2O8)
PQQH2 (C01359, C14H8N2O8)

Substrate-product pairs
Acetate / Acetaldehyde (RC00047)

Pathways
Pyruvate metabolism (map00620)

Enzymes
1.2.99.4 Transferred to (EC 1.2.5.2)
